KCNB1-KCNV2 complex
Homo sapiens, CORUM

Functions: voltage-gated potassium channel activity; voltage-gated potassium channel complex; potassium ion transmembrane transport
Cell line: HEK293 cells
Purification: coimmunoprecipitation
Reference: PMID 12060745

Subunits (2):
- KCNB1 (potassium voltage-gated channel subfamily B member 1): Potassium voltage-gated channel subfamily B member 1
- KCNV2 (potassium voltage-gated channel modifier subfamily V member 2): Potassium voltage-gated channel subfamily V member 2
